Streptothricin F
KEGG compound C19785
Also called: Racemomycin A

Properties:
Formula: C19H34N8O8
Exact mass: 502.2500
Mol weight: 502.52

Reactions:
Streptothricin F + H2O <=> Streptothricin F acid (R09657, EC 3.5.2.19)

Cross-references:
CAS: 3808-42-2
PubChem: 135626252
PDB-CCD: OI9[PDBj]
